A drug

Properties
- Formula: C21H26N2O3
- Exact mass: 354.1943
- Mol weight: 354.4427

Efficacy
- Vasodilator (cerebral)

Class
- Cardiovascular agent
- DG03055  Vinca alkaloid, vasodilator

This drug is Vincamine (INN).
KEGG drug D08677
Also called: Cetal retard (TN)

Classification
- Anatomical Therapeutic Chemical (ATC) classification > C CARDIOVASCULAR SYSTEM > C04 PERIPHERAL VASODILATORS > C04A PERIPHERAL VASODILATORS > C04AX Other peripheral vasodilators > C04AX07 Vincamine
- Drug groups > Cardiovascular agent > DG03055  Vinca alkaloid, vasodilator > DG00286  Vincamine

Comment
- Vinca alkaloid
- Same as: C09251
- ATC code: C04AX07
- Chemical structure group: DG00286

Cross-references
- CAS: 1617-90-9
- PubChem: 96025360
- ChEBI: 9985
- LigandBox: D08677
- NIKKAJI: J7.533G
